Regulon: GlvR2 regulon
Organism: Bacillus clausii KSM-K16
Source: RegPrecise 3
Regulator type: Transcription factor
Size: 3 genes in 2 operons
Method: comparative genomics reconstruction; positions are relative to the first gene's start codon
Biological process: Maltose utilization
Effector: Maltose-6-phosphate
Regulator family: RpiR
Regulator locus tag: ABC3579
Regulog: GlvR2 - Bacillales

Regulated operons:
Operon glvC-glvA
  Site: TGAAAATATTTTCCTTCTGTGAAAA at -130 (score 6.8)
  glvC (ABC3580): PTS system, maltose-specific IIC component (EC 2.7.1.69) / PTS system, maltose-specific IIB component (EC 2.7.1.69)
  glvA (ABC3581): Maltose-6'-phosphate glucosidase (EC 3.2.1.122)
Operon glvR2
  Sites: AGATTATATTTTCACAGAAGGAAAA at -47 (score 5.2); GGAAAATATTTTCATAGAAGGTGAG at -28 (score 4.9)
  glvR2 (ABC3579): Transcriptional regulator of maltose utilization, RpiR family
